(10S,17S)-diHpDHA (cpd45948) in ModelSEED biochemistry

formula C22H31O6, charge -1, mass 391.483; SMILES CC/C=C\C[C@@H](/C=C/C=C\C=C\[C@H](C/C=C\C/C=C\CCC(=O)[O-])OO)OO; InChIKey ALQAYVWWNWCFEN-XLBFCUQGSA-M

Synonyms: (4Z,7Z,10S,11E,13Z,15E,17S,19Z)-10,17-dihydroperoxydocosa-4,7,11,13,15,19-hexaenoate

MetaCyc CPD-25503

Formed in:
- O2 + (4Z,7Z,10Z,13Z,15E,17S,19Z)-17-hydroperoxydocosa-4,7,10,13,15,19-hexaenoate => (10S,17S)-diHpDHA (rxn59746)
- 2 H2O + protectin DX => 4 GSH + (10S,17S)-diHpDHA (rxn60509)